Regulon: L10_leader regulon
Species: Streptococcus sanguinis SK36
Database: RegPrecise 3
Biological process: Ribosome biogenesis
Regulator family: RF00557
Regulog: L10_leader - Streptococcaceae
Regulator type: RNA regulatory element
Size: 2 genes in 1 operons
Method: comparative genomics reconstruction; positions are relative to the first gene's start codon

Regulated operons:
- rplJ-rplL. Element: ATGGTTTGAAAAAAC... at -172 (score 79). Genes: rplJ (SSA_1104): LSU ribosomal protein L10p (P0); rplL (SSA_1105): LSU ribosomal protein L7/L12 (P1/P2).
